Text mining of the figure suggests these Homo sapiens genes: RNASEL, RNASE1, MAVS, TLR3

Caption: In most differentiated cells, PRRs (e.g., RIG-I, OAS-1/RNaseL, PKR) recognize pathogen-associated molecular patterns and stimulate the protein-based interferon response. The RNAi pathway functions, through miRNAs, to temper the expression of cytotoxic transcripts, but is inhibited in response to stress and antiviral signaling pathway activation. In undifferentiated/pluripotent cells, the interferon response is attenuated through reduced expression and activity of numerous components. In these cells, the RNAi pathway can function directly as an antiviral defense, using longer, virally derived dsRNA to generate siRNAs that target and silence viral transcripts.
Paper: Distinct Antiviral Responses in Pluripotent versus Differentiated Cells. Justin M. Pare, et al. PLoS Pathog. 2014 Feb;10(2):e1003865. PMC3916405, F1
Pathway figure: Distinct Antiviral Responses in Pluripotent versus Differentiated Cells
